Chlordecone
Rattus norvegicus, Comparative Toxicogenomics Database, MeSH D007631

Chlordecone results in increased expression of mRNA:
- Cyp2b1 (PMID 7513451)
- Cyp2b2 (PMID 1715015)
- Pgr (PMID 10774817)

Chlordecone binds to protein:
- Alb (PMID 6174734)
- Ar (PMID 14565775)

Interactions in context:
- Chlordecone inhibits the reaction [Phenobarbital results in increased expression of CYP2B1 mRNA] (PMID 7513451)
- Chlordecone inhibits the reaction [Phenobarbital results in increased expression of CYP2B2 mRNA] (PMID 7513451)
